Organism: Clostridium beijerinckii (strain ATCC 51743 / NCIMB 8052) (Clostridium acetobutylicum)

Sub-pathway: 1-deoxy-D-xylulose 5-phosphate from D-glyceraldehyde 3-phosphate and pyruvate
Step 1 of 1: 1-deoxy-D-xylulose-5-phosphate synthase, gene dxs (Cbei_1706), UniProt A6LU48, EC 2.2.1.7
  D-glyceraldehyde 3-phosphate + pyruvate + H(+) = 1-deoxy-D-xylulose 5-phosphate + CO2 [RHEA:12605]
  Cofactors: Mg(2+), thiamine diphosphate
  Evidence for the pathway: by sequence model

Pathway: 1-deoxy-D-xylulose 5-phosphate biosynthesis (metabolic intermediate biosynthesis) in Clostridium beijerinckii (strain ATCC 51743 / NCIMB 8052) (Clostridium acetobutylicum).
